ZRSR2: pathway-derived functional interactions
Reactome functional interaction network. Organism: Homo sapiens.

- ZRSR2 is functionally linked, without direction, to [same complex, shared input] DDX23, DDX42, EFTUD2, GTF2F1, GTF2F2, NCBP1, NCBP2, PDCD7, POLR2A, POLR2B, POLR2C, POLR2D, POLR2E, POLR2F, POLR2G, POLR2H, POLR2I, POLR2J, POLR2K, POLR2L, PRPF6, PRPF8, RNPC3, SF3B1, SF3B2, SF3B3, SF3B4, SF3B5, SF3B6, SNRNP200, SNRNP25, SNRNP35, SNRNP40, SNRNP48, SNRPB, SNRPD1, SNRPD2, SNRPD3, SNRPE, SNRPF, SNRPG, SRSF1, SRSF2, SRSF6, SRSF7, TXNL4A, YBX1, ZCRB1, ZMAT5.